LRRK2 main interactions at the presynapse
LRRK2 and the fragile synapse: a molecular prelude to Parkinson’s disease?. Beatrice Masotti, et al. Biochem J. 2025 Nov;482(21). PMC12687443, F2

In the actin-cytoskeleton pathway, LRRK2 is reported to bind filamentous actin (F-actin) [59] and to interact with PAK6 and ERM family of proteins [60–63]. In the synaptic vesicle (SV) endocytosis pathway, LRRK2 phosphorylates the AP2 complex subunit M1 [64], endophilin A (EndoA) [65], and Rab35 [66], and interacts with synaptojanin 1 (Synj) [67] and auxilin [68]. Regarding neurotransmitter release, LRRK2 is able to bind SV [69] and to interact with calcium channels (CaV2.1) [70]. Moreover, LRRK2 phosphorylates N-ethylmaleimide-sensitive factor (NSF) [71], synapsin I (SynI) [72], and Rab3 [19]. LRRK2 may also be indirectly involved in disruption of autophagic vesicle (AV) transport and synaptic vesicle precursors (SVP) trafficking through hyperphosphorylation of Rab proteins [73,74]

Automatic matches of the figure's words to Homo sapiens gene names (unchecked): PAK6, NSF, LRRK2
